methylbutenol biosynthesis (MetaCyc pathway)

1 reaction in ModelSEED biochemistry, ordered through shared intermediates.

1. H2O + DMAPP => PPi + methylbutenol
  RXN-12646.c, rxn23076

Classes: Hemiterpene Biosynthesis; Terpenoid Biosynthesis; Secondary Metabolite Biosynthesis